EC 4.1.99.13: (6-4)DNA photolyase

Reaction catalysed:
- (6-4) photoproduct (in DNA) = 2 pyrimidine residues (in DNA)
Other names: DNA photolyase
Comments:
- The overall repair reaction consists of two distinct steps, one of which is light-independent and the other one light-dependent.
- In the initial light-independent step, a 6-iminium ion is thought to be generated via proton transfer induced by two histidines highly conserved among the (6-4) photolyases.
- This intermediate spontaneously rearranges to form an oxetane intermediate by intramolecular nucleophilic attack.
- In the subsequent light-driven reaction, one electron is believed to be transferred from the fully reduced FAD cofactor (FADH(-)) to the oxetane intermediate thus forming a neutral FADH radical and an anionic oxetane radical, which spontaneously fractures.
- The excess electron is then back-transferred to the flavin radical restoring the fully reduced flavin cofactor and a pair of pyrimidine bases.
Class: Lyases (EC 4.-.-.-) > Carbon-carbon lyases (EC 4.1.-.-) > Other carbon-carbon lyases (EC 4.1.99.-)
Rhea reactions: a thymidine(6-4)thymidine in DNA = a thymidine dimer in DNA (RHEA:62232); a cytidine(6-4)cytidine in DNA = a cytidine dimer in DNA + H(+) (RHEA:62236); a thymidine(6-4)cytidine in DNA = a thymine-cytidine dinucleotide in DNA (RHEA:62240); a cytidine(6-4)thymidine in DNA = a cytidine-thymine dinucleotide in DNA (RHEA:62244)
Cofactors recorded on its proteins: FAD (3), 6,7-dimethyl-8-(1-D-ribityl)lumazine (1), [4Fe-4S] cluster (1)

Swiss-Prot proteins (3 in 3 organisms):
- Agrobacterium fabrum (strain C58 / ATCC 33970) (Agrobacterium tumefaciens (strain C58)): phrB (A9CH39)
- Arabidopsis thaliana (Mouse-ear cress): UVR3 (O48652)
- Oryza sativa subsp. japonica (Rice): UVR3 (Q0E2Y1)
